Pathway figure: Biosynthetic pathway of shikimate in E
Paper: Multiple Metabolic Engineering Strategies to Improve Shikimate Titer in Escherichia coli. Taidong Bo, et al. Metabolites. 2023 Jun;13(6). PMC10305709, F1
Automatic matches of the figure's words to Homo sapiens gene names (unchecked): GALP, RGS19, PAEP, PREP, PTPN22, GCK, MAP4K3, APOL1, TCFL5, DHPS, PIEZO1, LNCAROD

Caption: The biosynthetic pathway of shikimate in E. coli and the metabolic engineering strategies used in this study. PtsG, glucose PTS system EIICB; GalP, D-galactose transporter; ShiA and YdiN, putative shikimate transporters; Glc, glucose; PEP, phosphoenolpyruvate; PYR, pyruvate; G6P, glucose 6-phosphate; E4P, erythrose-4-phosphate; DAHP, 3-deoxy-D-arabino-heptulosonate 7-phosphate; DHQ, 3-dehydroquinate; QA, quinate; DHS, 3-dehydroshikimate; SA, shikimate; CHA, chorismate; L-Trp, L-tryptophan; L-Tyr, L-tyrosine; L-Phe, L-phenylalanine; fbr, feedback-resistant; PP pathway, pentose phosphate pathway; S3P, shikimate 3-phosphate; Glk, glucokinase; TktA, transketolase; AroG, 3-deoxy-7-phosphoheptulonate synthase; AroB, 3-dehydroquinate synthase; YdiB, quinate dehydrogenase; AroD, 3-dehydroquinate dehydratase; AroE, shikimate dehydrogenase; AroL/AroK, shikimate kinase I/II; M, mutation; PykA/PykF, pyruvate kinase. The solid line represents a one-step reaction and the dashed line represents multi-step reactions
